Relations of Homo sapiens SVIL in PhosphoSitePlus, through Pathway Commons

SVIL has its phosphorylation controlled by MAPK6 [PMID 18187866, 18212344, 18452278, 18669648, 19276368, 19651622 and 36 more]; PLK1 [PMID 21983960, 22617229, 23186163, 23749302, 23750008, 23911959 and 4 more].